APC cells and T cells: the pathways that involve OX40/OX40L, PD-1/PD-L1, mTOR/Akt, NKKB/NFAT and Cyclin A/CDK were analyzed
OX40 as a novel target for the reversal of immune escape in colorectal cancer. Lin-Hai Yan, et al. Am J Transl Res. 2021;13(3):923-934. PMC8014382, F2

Pathway analysis of APC cells and T cells: the pathways that involve OX40/OX40L, PD-1/PD-L1, mTOR/Akt, NK-κB/NFAT and Cyclin A/CDK were analyzed.

Automatic matches of the figure's words to Homo sapiens gene names (unchecked): APC, IL4, BATF, BATF3, SIRT7, SIRT1, MTOR, FOXP3
